Glycolysis and gluconeogenesis
Organism: Mus musculus. WikiPathways WP157.
This pathway was inferred from Homo sapiens pathway WP534(r28564)] with a 76% conversion rate.
Classified as: glycolysis/gluconeogenesis pathway

Glycolysis is the metabolic pathway that converts glucose C6H12O6, into pyruvate, CH3COCOO− + H+. The free energy released in this process is used to form the ATP and NADH.
Gluconeogenesis is a metabolic pathway that results in the generation of glucose from non-carbohydrate carbon substrates such as pyruvate, lactate, glycerol, glucogenic amino acids, and fatty acids.
Description adapted from Wikipedia.

Steps of the pathway (the order is not curated; it follows the arrows of the diagram):
1. Glucose <-> Glucose (stimulated by Slc2a4:Slc2a2:Slc2a5:Slc2a3:Slc2a1 complex)
2. Glucose leads to Glucose-6P (catalysed by (Gck, Hk3, Hk1, Hk2))
3. Glucose-6P leads to Glucose (catalysed by G6pc (G6pc1))
4. Glucose-6P <-> [Pentose Phosphate Pathway] (also taking part, side not shown in the drawing: [Glycogen Metabolism])
5. Dihydroxyacetone-P <-> Glyceraldehyde 3P (catalysed by Tpi1)
6. Dihydroxyacetone-P leads to [Triglyceride synthesis]
7. Glyceraldehyde 3P <-> 1,3BP-Glycerate (catalysed by (Gm13882, Gapdh, Gapdhs))
8. 1,3BP-Glycerate <-> 3P-Glycerate (catalysed by (Pgk1, Pgk2))
9. 3P-Glycerate <-> 2P-Glycerate (catalysed by (Pgam2, Pgam1))
10. 2P-Glycerate <-> P-enolpyruvate (catalysed by (Eno3, Eno1, Eno2))
11. P-enolpyruvate leads to Pyruvate (catalysed by (Pkm2, Pklr))
12. Pyruvate leads to Pyruvate (catalysed by MPC1:MPC2 complex)
13. Pyruvate <-> Lactate (catalysed by (Ldhal6b, Ldhb, Ldhc, Ldha))
14. Pyruvate leads to Oxaloacetate (catalysed by Pcx)
15. Pyruvate <-> Acetyl-CoA (catalysed by (Dlat, Dld, Pdha2, Pdhb, Pdhx, Pdha1))
16. Oxaloacetate <-> Malate (catalysed by Mdh2)
17. Acetyl-CoA leads to [TCA cycle]
18. [TCA cycle] leads to Malate (dashed line)
19. Malate <-> Oxaloacetate (catalysed by Mdh1)
20. Malate <-> Malate
21. Oxaloacetate <-> Aspartate (catalysed by Got1)
22. Oxaloacetate leads to P-enolpyruvate (catalysed by Pck1)
23. Aspartate <-> Aspartate
24. Aspartate <-> Oxaloacetate (catalysed by Got2)
25. Fructose 6P <-> Glucose-6P (catalysed by Gpi1)
26. Fructose 6P leads to Fructose-1,6BP (catalysed by (Pfkm, Pfkp, Pfkl))
27. Fructose-1,6BP leads to Fructose 6P (catalysed by (Fbp2, Fbp1))
28. Fructose-1,6BP <-> Glyceraldehyde 3P (also taking part, side not shown in the drawing: Dihydroxyacetone-P; catalysed by (Aldoa, Aldoc, Aldob))

Gene products (50): Dlat, Eno3, Slc2a4, Tpi1, Slc2a2, Eno1, Slc2a5, Ldhal6b, Pgk1, Gpi1, Gck, Dld, Pdha2, Got2, Fbp2, Gm13882, Slc2a3, Eno2, G6pc1, Pgam2, Pcx, Pck1, Ldhb, Hk3, Ldhc, Pdhb, Pdhx, Gapdh, Pkm, Mpc1, Pfkm, Gapdhs, Pdha1, Pklr, Aldoa, Pgk2, Mdh2, Pfkp, Slc2a1, Got1, Hk1, Aldoc, Aldob, Pgam1, Hk2, Fbp1, Pfkl, Mdh1, Ldha, Mpc2

Small molecules: Malate (HMDB0000744), 1,3BP-Glycerate (HMDB0001270), Pyruvate (HMDB0000243), Glucose (HMDB0000122), Fructose 6P (HMDB0000124), Oxaloacetate (HMDB0000223), P-enolpyruvate (HMDB0000263), Lactate (CHEBI:16651), 3P-Glycerate (HMDB0000807), Acetyl-CoA (HMDB0001206), 2P-Glycerate (HMDB0000362), Dihydroxyacetone-P (HMDB0001473), Aspartate (HMDB0000191), Fructose-1,6BP (HMDB0001058), Glucose-6P (HMDB0001401), Glyceraldehyde 3P (HMDB0001112)

Linked pathways: Pentose Phosphate Pathway; TCA cycle; Glycogen Metabolism; Triglyceride synthesis
Diagram labels: Cytosol; Mitochondrion
Notes on components:
- Gck: Gck is mainly active in liver
- G6pc (G6pc1): Not present in brain and muscle, so those organs can not produce their own glucose in the gluconeogenesis pathway
References:
- Bricker DK et al. (2012) A mitochondrial pyruvate carrier required for pyruvate uptake in yeast, Drosophila, and humans. Science. PMID 22628558